cyclohexyl-isocyanide hydratase
KEGG ortholog K18199
Symbol: inhA
EC: 4.2.1.103

[Reactions catalysed]
* N-Cyclohexylformamide <=> Cyclohexyl isocyanide + H2O (R05771)

[Pathways]
* Caprolactam degradation (map00930)
* Microbial metabolism in diverse environments (map01120)

[Functional classification]
* KEGG Orthology (KO) > Brite Hierarchies > Protein families: metabolism > Peptidases and inhibitors
* Enzymes > 4. Lyases > 4.2  Carbon-oxygen lyases > 4.2.1  Hydro-lyases > 4.2.1.103  cyclohexyl-isocyanide hydratase
* Peptidases and inhibitors > Cysteine peptidases > Family C56: PfpI endopeptidase family

[Cross-references]
* COG: COG0693
* GO: 0050549

[References]
* Goda M et al. Isonitrile hydratase from Pseudomonas putida N19-2. Cloning, sequencing, gene expression, and identification of its active acid residue. J Biol Chem 277:45860-5 (2002) doi:10.1074/jbc.M208571200
